MNXR140277: reaction in the MetaNetX namespace

Reaction: L-dehydroascorbate + 2 H(+) + 2 a reduced c-type cytochrome = 2 an oxidized c-type cytochrome + L-ascorbate
Mass and charge balanced.

The same reaction in each source database:
- MetaCyc RXN-12876: L-ascorbate + 2 an oxidized c-type cytochrome => dehydroascorbate + 2 a reduced c-type cytochrome + 2 H+
